One subsystem of iCHOv1, a genome-scale metabolic model of Cricetulus griseus: 1433 reactions and 225 genes (part 3 of 9).

259. Resistance-Nodulation-Cell Division (RND) TCDB:2.A.60.1.5
   S-glutathionyl-ethacrynic-acid [cytosol] + Prostaglandin-d3 [extracellular space] + Bicarbonate [cytosol] ⇌ S-glutathionyl-ethacrynic-acid [extracellular space] + Prostaglandin-d3 [cytosol] + Bicarbonate [extracellular space]
   MetaNetX MNXR106180

260. Resistance-Nodulation-Cell Division (RND) TCDB:2.A.60.1.5
   S-glutathionyl-ethacrynic-acid [cytosol] + Bicarbonate [cytosol] + Prostaglandin E1 [extracellular space] ⇌ S-glutathionyl-ethacrynic-acid [extracellular space] + Bicarbonate [extracellular space] + Prostaglandin E1 [cytosol]
   MetaNetX MNXR106183

261. Resistance-Nodulation-Cell Division (RND) TCDB:2.A.60.1.5
   S-glutathionyl-ethacrynic-acid [cytosol] + Prostaglandin E3 [extracellular space] + Bicarbonate [cytosol] ⇌ S-glutathionyl-ethacrynic-acid [extracellular space] + Prostaglandin E3 [cytosol] + Bicarbonate [extracellular space]
   MetaNetX MNXR106186

262. Resistance-Nodulation-Cell Division (RND) TCDB:2.A.60.1.5
   S-glutathionyl-ethacrynic-acid [cytosol] + Prostaglandin-f1alpha [extracellular space] + Bicarbonate [cytosol] ⇌ S-glutathionyl-ethacrynic-acid [extracellular space] + Prostaglandin-f1alpha [cytosol] + Bicarbonate [extracellular space]
   MetaNetX MNXR106189

263. Resistance-Nodulation-Cell Division (RND) TCDB:2.A.60.1.5
   S-glutathionyl-ethacrynic-acid [cytosol] + Bicarbonate [cytosol] + Prostaglandin F2alpha [extracellular space] ⇌ S-glutathionyl-ethacrynic-acid [extracellular space] + Bicarbonate [extracellular space] + Prostaglandin F2alpha [cytosol]
   MetaNetX MNXR106192

264. Resistance-Nodulation-Cell Division (RND) TCDB:2.A.60.1.5
   S-glutathionyl-ethacrynic-acid [cytosol] + Prostaglandin-f2beta [extracellular space] + Bicarbonate [cytosol] ⇌ S-glutathionyl-ethacrynic-acid [extracellular space] + Prostaglandin-f2beta [cytosol] + Bicarbonate [extracellular space]
   MetaNetX MNXR106195

265. Resistance-Nodulation-Cell Division (RND) TCDB:2.A.60.1.5
   S-glutathionyl-ethacrynic-acid [cytosol] + Prostaglandin-g2 [extracellular space] + Bicarbonate [cytosol] ⇌ S-glutathionyl-ethacrynic-acid [extracellular space] + Prostaglandin-g2 [cytosol] + Bicarbonate [extracellular space]
   MetaNetX MNXR106198

266. Resistance-Nodulation-Cell Division (RND) TCDB:2.A.60.1.5
   S-glutathionyl-ethacrynic-acid [cytosol] + Bicarbonate [cytosol] + Prostaglandin H2 [extracellular space] ⇌ S-glutathionyl-ethacrynic-acid [extracellular space] + Bicarbonate [extracellular space] + Prostaglandin H2 [cytosol]
   MetaNetX MNXR106201

267. Resistance-Nodulation-Cell Division (RND) TCDB:2.A.60.1.5
   S-glutathionyl-ethacrynic-acid [cytosol] + Bicarbonate [cytosol] + Prostaglandin I2 [extracellular space] ⇌ S-glutathionyl-ethacrynic-acid [extracellular space] + Bicarbonate [extracellular space] + Prostaglandin I2 [cytosol]
   MetaNetX MNXR106204

268. Resistance-Nodulation-Cell Division (RND) TCDB:2.A.60.1.14
   S-glutathionyl-ethacrynic-acid [extracellular space] + Bicarbonate [extracellular space] + Histamine extracellular [cytosol] ⇌ S-glutathionyl-ethacrynic-acid [cytosol] + Bicarbonate [cytosol] + Histamine extracellular [extracellular space]
   MetaNetX MNXR106299

269. Resistance-Nodulation-Cell Division (RND) TCDB:2.A.60.1.14
   S-glutathionyl-ethacrynic-acid [extracellular space] + Bicarbonate [extracellular space] + Norepinephrine [cytosol] ⇌ S-glutathionyl-ethacrynic-acid [cytosol] + Bicarbonate [cytosol] + Norepinephrine [extracellular space]
   MetaNetX MNXR106302

270. Resistance-Nodulation-Cell Division (RND) TCDB:2.A.60.1.14
   S-glutathionyl-ethacrynic-acid [extracellular space] + Bicarbonate [extracellular space] + Serotonin [cytosol] ⇌ S-glutathionyl-ethacrynic-acid [cytosol] + Bicarbonate [cytosol] + Serotonin [extracellular space]
   MetaNetX MNXR106305

271. Resistance-Nodulation-Cell Division (RND) TCDB:2.A.60.1.14
   S-glutathionyl-ethacrynic-acid [extracellular space] + Dopamine [cytosol] + Bicarbonate [extracellular space] ⇌ S-glutathionyl-ethacrynic-acid [cytosol] + Dopamine [extracellular space] + Bicarbonate [cytosol]
   MetaNetX MNXR106311

272. Dehydroepiandrosterone sulfate transport via bicarbonate countertransport
   Dehydroepiandrosterone sulfate [extracellular space] + Bicarbonate [cytosol] ⇌ Dehydroepiandrosterone sulfate [cytosol] + Bicarbonate [extracellular space]
   Genes: LOC100771487 or Slco1b3 or LOC100771780 or Slco2b1
   MetaNetX MNXR97396

273. Dheas intracellular transport
   Dehydroepiandrosterone sulfate [endoplasmic reticulum] ⇌ Dehydroepiandrosterone sulfate [cytosol]
   MetaNetX MNXR97397

274. Organic anion transporter 5 Utilized transport
   Dehydroepiandrosterone sulfate [extracellular space] ⇌ Dehydroepiandrosterone sulfate [cytosol]
   MetaNetX MNXR97397

275. Estradiol glucuronide transport via bicarbonate countertransport
   17beta-estradiol 3-glucosiduronic acid [extracellular space] + Bicarbonate [cytosol] ⇌ 17beta-estradiol 3-glucosiduronic acid [cytosol] + Bicarbonate [extracellular space]
   Genes: Slco1b3
   MetaNetX MNXR97952

276. 17-beta-D-glucuronide transport (ATP-dependent)
   ATP [cytosol] + 17beta-estradiol 3-glucosiduronic acid [cytosol] + H2O [cytosol] → ADP [cytosol] + 17beta-estradiol 3-glucosiduronic acid [extracellular space] + H+ [cytosol] + Phosphate [cytosol]
   Genes: Abcc4 or Abcc1 or Abcc2 or Abcc3
   MetaNetX MNXR97953

277. Estrone 3-sulfate transport via bicarbonate countertransport
   Estrone 3-sulfate [extracellular space] + Bicarbonate [cytosol] ⇌ Estrone 3-sulfate [cytosol] + Bicarbonate [extracellular space]
   Genes: LOC100771487 or Slco1b3 or LOC100771780 or Slco2b1 or Slco4c1
   MetaNetX MNXR97961

278. Organic anion transporter 5 Utilized transport
   Estrone 3-sulfate [extracellular space] ⇌ Estrone 3-sulfate [cytosol]
   MetaNetX MNXR106234

279. Bicarbonate transport (Na/HCO3 2:1 cotransport)
   Bicarbonate [extracellular space] + 2 Sodium [extracellular space] ⇌ Bicarbonate [cytosol] + 2 Sodium [cytosol]
   Genes: Slc4a5
   MetaNetX MNXR100573

280. Bicarbonate transport (Na/HCO3 cotransport)
   Bicarbonate [extracellular space] + Sodium [extracellular space] ⇌ Bicarbonate [cytosol] + Sodium [cytosol]
   Genes: Slc4a7 or Slc4a10
   MetaNetX MNXR100485

281. Leukotriene C4 transport via bicarbonate countertransport
   Bicarbonate [cytosol] + Leukotriene C4 ER [extracellular space] ⇌ Bicarbonate [extracellular space] + Leukotriene C4 ER [cytosol]
   Genes: Slco1b3
   MetaNetX MNXR101046

282. Prostaglandin H2 transport
   Bicarbonate [cytosol] + Prostaglandin H2 [extracellular space] ⇌ Bicarbonate [extracellular space] + Prostaglandin H2 [cytosol]
   MetaNetX MNXR103205

283. Prostaglandin I2 transport
   Bicarbonate [cytosol] + Prostaglandin I2 [extracellular space] ⇌ Bicarbonate [extracellular space] + Prostaglandin I2 [cytosol]
   MetaNetX MNXR103206

284. Prostaglandin transport via bicarbonate countertransport
   Bicarbonate [cytosol] + Prostaglandin D2 [extracellular space] ⇌ Bicarbonate [extracellular space] + Prostaglandin D2 [cytosol]
   Genes: Slco2a1
   MetaNetX MNXR103198

285. Prostaglandin transport via bicarbonate countertransport
   Bicarbonate [cytosol] + Prostaglandin E1 [extracellular space] ⇌ Bicarbonate [extracellular space] + Prostaglandin E1 [cytosol]
   Genes: Slco3a1 or Slco2a1
   MetaNetX MNXR103199

286. Prostaglandin transport via bicarbonate countertransport
   Bicarbonate [cytosol] + Prostaglandin E2 [extracellular space] ⇌ Bicarbonate [extracellular space] + Prostaglandin E2 [cytosol]
   Genes: LOC100771487 or LOC100771780 or Slco1b3 or Slco4a1 or Slco2b1 or Slco3a1 or Slco2a1
   MetaNetX MNXR103201

287. Taurocholate transport via bicarbonate countertransport
   Bicarbonate [cytosol] + Taurocholic acid [extracellular space] ⇌ Bicarbonate [extracellular space] + Taurocholic acid [cytosol]
   Genes: LOC100771487 or LOC100771780 or Slco1b3 or Slco2b1 or Slco4a1
   MetaNetX MNXR104742

288. T4 transport via bicarbonate countertransport
   Bicarbonate [cytosol] + L-Thyroxine [extracellular space] ⇌ Bicarbonate [extracellular space] + L-Thyroxine [cytosol]
   Genes: LOC100771487 or LOC100771780 or Slco1b3 or Slco1c1 or Slco2b1
   MetaNetX MNXR104855

289. T3 transport via bicarbonate countertransport
   Bicarbonate [cytosol] + Triiodothyronine [extracellular space] ⇌ Bicarbonate [extracellular space] + Triiodothyronine [cytosol]
   Genes: LOC100771487 or LOC100771780 or Slco1b3 or Slco4a1 or Slco4c1
   MetaNetX MNXR104938

290. Resistance-Nodulation-Cell Division (RND) TCDB:2.A.60.1.2
   Reduced glutathione [cytosol] + Bicarbonate [cytosol] + Leukotriene B4(1-) [extracellular space] ⇌ Reduced glutathione [extracellular space] + Bicarbonate [extracellular space] + Leukotriene B4(1-) [cytosol]
   MetaNetX MNXR106214

291. Resistance-Nodulation-Cell Division (RND) TCDB:2.A.60.1.2
   Reduced glutathione [cytosol] + Bicarbonate [cytosol] + Leukotriene F4 cytosol [extracellular space] ⇌ Reduced glutathione [extracellular space] + Bicarbonate [extracellular space] + Leukotriene F4 cytosol [cytosol]
   MetaNetX MNXR106215

292. Resistance-Nodulation-Cell Division (RND) TCDB:2.A.60.1.2
   Prostaglandin A1(1-) [extracellular space] + Reduced glutathione [cytosol] + Bicarbonate [cytosol] ⇌ Prostaglandin A1(1-) [cytosol] + Reduced glutathione [extracellular space] + Bicarbonate [extracellular space]
   MetaNetX MNXR106216

293. Organic anion transporter 5 Utilized transport
   Prostaglandin A1(1-) [extracellular space] ⇌ Prostaglandin A1(1-) [cytosol]
   MetaNetX MNXR106238

294. Resistance-Nodulation-Cell Division (RND) TCDB:2.A.60.1.2
   Prostaglandin A2 [extracellular space] + Reduced glutathione [cytosol] + Bicarbonate [cytosol] ⇌ Prostaglandin A2 [cytosol] + Reduced glutathione [extracellular space] + Bicarbonate [extracellular space]
   MetaNetX MNXR106217

295. Organic anion transporter 5 Utilized transport
   Prostaglandin A2 [extracellular space] ⇌ Prostaglandin A2 [cytosol]
   MetaNetX MNXR106239

296. Resistance-Nodulation-Cell Division (RND) TCDB:2.A.60.1.2
   Prostaglandin-b1 [extracellular space] + Reduced glutathione [cytosol] + Bicarbonate [cytosol] ⇌ Prostaglandin-b1 [cytosol] + Reduced glutathione [extracellular space] + Bicarbonate [extracellular space]
   MetaNetX MNXR106218

297. Organic anion transporter 5 Utilized transport
   Prostaglandin-b1 [extracellular space] ⇌ Prostaglandin-b1 [cytosol]
   MetaNetX MNXR106240

298. Resistance-Nodulation-Cell Division (RND) TCDB:2.A.60.1.2
   Prostaglandin-b2 [extracellular space] + Reduced glutathione [cytosol] + Bicarbonate [cytosol] ⇌ Prostaglandin-b2 [cytosol] + Reduced glutathione [extracellular space] + Bicarbonate [extracellular space]
   MetaNetX MNXR106219

299. Organic anion transporter 5 Utilized transport
   Prostaglandin-b2 [extracellular space] ⇌ Prostaglandin-b2 [cytosol]
   MetaNetX MNXR106241

300. Resistance-Nodulation-Cell Division (RND) TCDB:2.A.60.1.2
   Prostaglandin C1(1-) [extracellular space] + Reduced glutathione [cytosol] + Bicarbonate [cytosol] ⇌ Prostaglandin C1(1-) [cytosol] + Reduced glutathione [extracellular space] + Bicarbonate [extracellular space]
   MetaNetX MNXR106220

301. Organic anion transporter 5 Utilized transport
   Prostaglandin C1(1-) [extracellular space] ⇌ Prostaglandin C1(1-) [cytosol]
   MetaNetX MNXR106242

302. Resistance-Nodulation-Cell Division (RND) TCDB:2.A.60.1.2
   Prostaglandin-c2 [extracellular space] + Reduced glutathione [cytosol] + Bicarbonate [cytosol] ⇌ Prostaglandin-c2 [cytosol] + Reduced glutathione [extracellular space] + Bicarbonate [extracellular space]
   MetaNetX MNXR106221

303. Organic anion transporter 5 Utilized transport
   Prostaglandin-c2 [extracellular space] ⇌ Prostaglandin-c2 [cytosol]
   MetaNetX MNXR106243

304. Resistance-Nodulation-Cell Division (RND) TCDB:2.A.60.1.2
   Prostaglandin-d1 [extracellular space] + Reduced glutathione [cytosol] + Bicarbonate [cytosol] ⇌ Prostaglandin-d1 [cytosol] + Reduced glutathione [extracellular space] + Bicarbonate [extracellular space]
   MetaNetX MNXR106222

305. Organic anion transporter 5 Utilized transport
   Prostaglandin-d1 [extracellular space] ⇌ Prostaglandin-d1 [cytosol]
   MetaNetX MNXR106244

306. Resistance-Nodulation-Cell Division (RND) TCDB:2.A.60.1.2
   Reduced glutathione [cytosol] + Bicarbonate [cytosol] + Prostaglandin D2 [extracellular space] ⇌ Reduced glutathione [extracellular space] + Bicarbonate [extracellular space] + Prostaglandin D2 [cytosol]
   MetaNetX MNXR106223

307. Resistance-Nodulation-Cell Division (RND) TCDB:2.A.60.1.2
   Prostaglandin-d3 [extracellular space] + Reduced glutathione [cytosol] + Bicarbonate [cytosol] ⇌ Prostaglandin-d3 [cytosol] + Reduced glutathione [extracellular space] + Bicarbonate [extracellular space]
   MetaNetX MNXR106224

308. Organic anion transporter 5 Utilized transport
   Prostaglandin-d3 [extracellular space] ⇌ Prostaglandin-d3 [cytosol]
   MetaNetX MNXR106246

309. Resistance-Nodulation-Cell Division (RND) TCDB:2.A.60.1.2
   Reduced glutathione [cytosol] + Bicarbonate [cytosol] + Prostaglandin E1 [extracellular space] ⇌ Reduced glutathione [extracellular space] + Bicarbonate [extracellular space] + Prostaglandin E1 [cytosol]
   MetaNetX MNXR106225

310. Resistance-Nodulation-Cell Division (RND) TCDB:2.A.60.1.2
   Prostaglandin E3 [extracellular space] + Reduced glutathione [cytosol] + Bicarbonate [cytosol] ⇌ Prostaglandin E3 [cytosol] + Reduced glutathione [extracellular space] + Bicarbonate [extracellular space]
   MetaNetX MNXR106226

311. Organic anion transporter 5 Utilized transport
   Prostaglandin E3 [extracellular space] ⇌ Prostaglandin E3 [cytosol]
   MetaNetX MNXR106248

312. Resistance-Nodulation-Cell Division (RND) TCDB:2.A.60.1.2
   Prostaglandin-f1alpha [extracellular space] + Reduced glutathione [cytosol] + Bicarbonate [cytosol] ⇌ Prostaglandin-f1alpha [cytosol] + Reduced glutathione [extracellular space] + Bicarbonate [extracellular space]
   MetaNetX MNXR106227

313. Organic anion transporter 5 Utilized transport
   Prostaglandin-f1alpha [extracellular space] ⇌ Prostaglandin-f1alpha [cytosol]
   MetaNetX MNXR106249

314. Resistance-Nodulation-Cell Division (RND) TCDB:2.A.60.1.2
   Reduced glutathione [cytosol] + Bicarbonate [cytosol] + Prostaglandin F2alpha [extracellular space] ⇌ Reduced glutathione [extracellular space] + Bicarbonate [extracellular space] + Prostaglandin F2alpha [cytosol]
   MetaNetX MNXR106228

315. Resistance-Nodulation-Cell Division (RND) TCDB:2.A.60.1.2
   Prostaglandin-f2beta [extracellular space] + Reduced glutathione [cytosol] + Bicarbonate [cytosol] ⇌ Prostaglandin-f2beta [cytosol] + Reduced glutathione [extracellular space] + Bicarbonate [extracellular space]
   MetaNetX MNXR106229

316. Organic anion transporter 5 Utilized transport
   Prostaglandin-f2beta [extracellular space] ⇌ Prostaglandin-f2beta [cytosol]
   MetaNetX MNXR106250

317. Resistance-Nodulation-Cell Division (RND) TCDB:2.A.60.1.2
   Prostaglandin-g2 [extracellular space] + Reduced glutathione [cytosol] + Bicarbonate [cytosol] ⇌ Prostaglandin-g2 [cytosol] + Reduced glutathione [extracellular space] + Bicarbonate [extracellular space]
   MetaNetX MNXR106230

318. Organic anion transporter 5 Utilized transport
   Prostaglandin-g2 [extracellular space] ⇌ Prostaglandin-g2 [cytosol]
   MetaNetX MNXR106251

319. Resistance-Nodulation-Cell Division (RND) TCDB:2.A.60.1.2
   Reduced glutathione [cytosol] + Bicarbonate [cytosol] + Prostaglandin H2 [extracellular space] ⇌ Reduced glutathione [extracellular space] + Bicarbonate [extracellular space] + Prostaglandin H2 [cytosol]
   MetaNetX MNXR106231

320. Resistance-Nodulation-Cell Division (RND) TCDB:2.A.60.1.2
   Reduced glutathione [cytosol] + Bicarbonate [cytosol] + Prostaglandin I2 [extracellular space] ⇌ Reduced glutathione [extracellular space] + Bicarbonate [extracellular space] + Prostaglandin I2 [cytosol]
   MetaNetX MNXR106232

321. Resistance-Nodulation-Cell Division (RND) TCDB:2.A.60.1.14
   Reduced glutathione [cytosol] + Bicarbonate [cytosol] + Histamine extracellular [extracellular space] ⇌ Reduced glutathione [extracellular space] + Bicarbonate [extracellular space] + Histamine extracellular [cytosol]
   MetaNetX MNXR106205

322. Resistance-Nodulation-Cell Division (RND) TCDB:2.A.60.1.14
   Reduced glutathione [cytosol] + Bicarbonate [cytosol] + Norepinephrine [extracellular space] ⇌ Reduced glutathione [extracellular space] + Bicarbonate [extracellular space] + Norepinephrine [cytosol]
   MetaNetX MNXR106206

323. Resistance-Nodulation-Cell Division (RND) TCDB:2.A.60.1.14
   Reduced glutathione [cytosol] + Bicarbonate [cytosol] + Serotonin [extracellular space] ⇌ Reduced glutathione [extracellular space] + Bicarbonate [extracellular space] + Serotonin [cytosol]
   MetaNetX MNXR106207

324. Resistance-Nodulation-Cell Division (RND) TCDB:2.A.60.1.2
   Arachidonic acid [extracellular space] + Reduced glutathione [cytosol] + Bicarbonate [cytosol] ⇌ Arachidonic acid [cytosol] + Reduced glutathione [extracellular space] + Bicarbonate [extracellular space]
   MetaNetX MNXR106210

325. Fatty acid transport via diffusion
   Arachidonic acid [extracellular space] ⇌ Arachidonic acid [cytosol]
   MetaNetX MNXR95918

326. Fatty acid electroneutral transport
   Arachidonic acid [cytosol] + Sodium [cytosol] ⇌ Arachidonic acid [extracellular space] + Sodium [extracellular space]
   Genes: Slc27a5
   MetaNetX MNXR99454

327. ATP-binding Cassette (ABC) TCDB:3.A.1.211.1
   Arachidonic acid [cytosol] + ATP [cytosol] + H2O [cytosol] → ADP [cytosol] + Arachidonic acid [extracellular space] + H+ [cytosol] + Phosphate [cytosol]
   MetaNetX MNXR105486

328. Resistance-Nodulation-Cell Division (RND) TCDB:2.A.60.1.2
   Reduced glutathione [cytosol] + Bicarbonate [cytosol] + Leukotriene D4 ER [extracellular space] ⇌ Reduced glutathione [extracellular space] + Bicarbonate [extracellular space] + Leukotriene D4 ER [cytosol]
   MetaNetX MNXR106211

329. Resistance-Nodulation-Cell Division (RND) TCDB:2.A.60.1.2
   Reduced glutathione [cytosol] + Bicarbonate [cytosol] + W-hydroxyl arachidonic acid [extracellular space] ⇌ Reduced glutathione [extracellular space] + Bicarbonate [extracellular space] + W-hydroxyl arachidonic acid [cytosol]
   MetaNetX MNXR106212

330. Resistance-Nodulation-Cell Division (RND) TCDB:2.A.60.1.2
   Reduced glutathione [cytosol] + Bicarbonate [cytosol] + Leukotriene A4 cytosol [extracellular space] ⇌ Reduced glutathione [extracellular space] + Bicarbonate [extracellular space] + Leukotriene A4 cytosol [cytosol]
   MetaNetX MNXR106213

331. Leukotriene A4 transmembrane (homo sapiens) transport
   Leukotriene A4 cytosol [extracellular space] ⇌ Leukotriene A4 cytosol [cytosol]
   MetaNetX MNXR101044

332. Organic anion transporter 5 Utilized transport
   W-hydroxyl arachidonic acid [extracellular space] ⇌ W-hydroxyl arachidonic acid [cytosol]
   MetaNetX MNXR106235

333. Leukotriene D4 transport
   Leukotriene D4 ER [extracellular space] ⇌ Leukotriene D4 ER [cytosol]
   MetaNetX MNXR101047

334. SRTNt6 LPAREN 2 RPAREN r
   2 Potassium [cytosol] + 2 Sodium [extracellular space] + Serotonin [extracellular space] ⇌ 2 Potassium [extracellular space] + 2 Sodium [cytosol] + Serotonin [cytosol]
   Genes: Slc6a4
   MetaNetX MNXR104537

335. H+/K+ gastric/non-gastric P-ATPase and ABC ATPase, EC 3.6.3.10, 3.6.3.12
   ATP [cytosol] + H2O [cytosol] + Potassium [extracellular space] → ADP [cytosol] + H+ [extracellular space] + Potassium [cytosol] + Phosphate [cytosol]
   Genes: (Atp4a and Atp4b) or (Atp4b and Atp12a)
   Rhea 16777, 16778; MetaNetX MNXR100657

336. D-aspartate transport via Na, H symport and K antiport
   D-Aspartate [extracellular space] + H+ [extracellular space] + Potassium [cytosol] + 3 Sodium [extracellular space] → D-Aspartate [cytosol] + H+ [cytosol] + Potassium [extracellular space] + 3 Sodium [cytosol]
   Genes: Slc1a1 or Slc1a7 or Slc1a6 or Slc1a2 or Slc1a3
   MetaNetX MNXR96082

337. D-aspartate transport, extracellular
   D-Aspartate [cytosol] ⇌ D-Aspartate [extracellular space]
   MetaNetX MNXR96081

338. Potassium transport out via proton antiport
   H+ [extracellular space] + Potassium [cytosol] ⇌ H+ [cytosol] + Potassium [extracellular space]
   Rhea 29470, 29467; MetaNetX MNXR100939

339. Na+/Ca2+-K+ exchange
   Calcium [extracellular space] + Potassium [extracellular space] + 4 Sodium [cytosol] ⇌ Calcium [cytosol] + Potassium [cytosol] + 4 Sodium [extracellular space]
   Genes: Slc24a2 or Slc24a3 or Slc24a1 or Slc24a4 or Slc24a5
   MetaNetX MNXR101920

340. CAATPS
   ATP [cytosol] + 2 Calcium [cytosol] + H2O [cytosol] → ADP [cytosol] + 2 Calcium [extracellular space] + H+ [extracellular space] + Phosphate [cytosol]
   Genes: Atp2b2 or Atp2b4 or Atp2b1 or Atp2b3
   MetaNetX MNXR96438

341. Calcium / sodium antiporter (1:3), reversible
   Calcium [cytosol] + 3 Sodium [extracellular space] ⇌ Calcium [extracellular space] + 3 Sodium [cytosol]
   Genes: Slc8a3 or Slc8a1 or Slc8a2
   MetaNetX MNXR96461

342. Na+/Ca2+-NH4+ exchange
   Calcium [extracellular space] + 4 Sodium [cytosol] + Ammonium [extracellular space] ⇌ Calcium [cytosol] + 4 Sodium [extracellular space] + Ammonium [cytosol]
   Genes: Slc24a1 or Slc24a2
   MetaNetX MNXR101921

343. L-aspartate transport via Na, H symport and K antiport
   L-Aspartate [extracellular space] + H+ [extracellular space] + Potassium [cytosol] + 3 Sodium [extracellular space] → L-Aspartate [cytosol] + H+ [cytosol] + Potassium [extracellular space] + 3 Sodium [cytosol]
   Genes: Slc1a1 or Slc1a2 or Slc1a3 or Slc1a6 or Slc1a7
   MetaNetX MNXR96108

344. Diffusion of aspartate into blood
   L-Aspartate [cytosol] ⇌ L-Aspartate [extracellular space]
   MetaNetX MNXR96107

345. Aspartate intake by system ASCT-1 transporter
   L-Aspartate [extracellular space] + Sodium [extracellular space] + L-Proline [cytosol] → L-Aspartate [cytosol] + Sodium [cytosol] + L-Proline [extracellular space]
   Genes: Slc1a4
   MetaNetX MNXR96096

346. L proline reversible transport via proton symport
   H+ [extracellular space] + L-Proline [extracellular space] ⇌ H+ [cytosol] + L-Proline [cytosol]
   Genes: LOC100765800 or LOC100766093
   Rhea 28963, 28964; MetaNetX MNXR103211

347. Glutamate intake by system ASCT-1 transporter
   L-Glutamate [extracellular space] + Sodium [extracellular space] + L-Proline [cytosol] → L-Glutamate [cytosol] + Sodium [cytosol] + L-Proline [extracellular space]
   Genes: Slc1a4
   MetaNetX MNXR100286

348. L-cystine/L-glutamate exchanger
   L Cystine [extracellular space] + L-Glutamate [cytosol] → L Cystine [cytosol] + L-Glutamate [extracellular space]
   Genes: Slc7a11 and Slc3a2
   MetaNetX MNXR97013

349. Glutamate transport via Na, H symport and K antiport
   L-Glutamate [extracellular space] + H+ [extracellular space] + Potassium [cytosol] + 3 Sodium [extracellular space] → L-Glutamate [cytosol] + H+ [cytosol] + Potassium [extracellular space] + 3 Sodium [cytosol]
   Genes: Slc1a1 or Slc1a2 or Slc1a3 or Slc1a6 or Slc1a7
   MetaNetX MNXR100302

350. L-glutamate secretion via secretory vesicle (ATP driven), EC 3.6.3.21
   ATP [cytosol] + L-Glutamate [cytosol] + H2O [cytosol] → ADP [cytosol] + L-Glutamate [extracellular space] + H+ [cytosol] + Phosphate [cytosol]
   Genes: Slc17a6 or Slc17a7 or Slc17a8
   Rhea 29037, 29035; MetaNetX MNXR100297

351. Orotate-Glutamate Antiport
   L-Glutamate [cytosol] + Orotate [extracellular space] ⇌ L-Glutamate [extracellular space] + Orotate [cytosol]
   MetaNetX MNXR102228

352. Na+/glutamate symport
   L-Glutamate [extracellular space] + Sodium [extracellular space] → L-Glutamate [cytosol] + Sodium [cytosol]
   Rhea 29034, 29033; MetaNetX MNXR100285

353. Postulated transport reaction
   Orotate [extracellular space] ⇌ Orotate [cytosol]
   MetaNetX MNXR102230

354. Na+/K+ exchanging ATPase, EC 3.6.3.9
   ATP [cytosol] + H2O [cytosol] + 2 Potassium [extracellular space] + 3 Sodium [cytosol] → ADP [cytosol] + H+ [cytosol] + 2 Potassium [cytosol] + 3 Sodium [extracellular space] + Phosphate [cytosol]
   Genes: (Atp1b1 and Atp1a3) or (Atp1b1 and Atp1a4) or (Atp1b1 and Atp1a2) or (Atp1b1 and Atp1a1) or (Atp1b2 and Atp1a3) or (Atp1b2 and Atp1a4) or (Atp1b2 and Atp1a2) or (Atp1b2 and Atp1a1) or (Atp1b3 and Atp1a3) or (Atp1b3 and Atp1a4) or (Atp1b3 and Atp1a2) or (Atp1b3 and Atp1a1)
   MetaNetX MNXR102073

355. Potassium transport via uniport (facilitated diffusion)
   Potassium [cytosol] → Potassium [extracellular space]
   Rhea 29463, 29464; MetaNetX MNXR100950

356. Na+/Proline-L symporter
   Sodium [extracellular space] + L-Proline [extracellular space] → Sodium [cytosol] + L-Proline [cytosol]
   Genes: Slc38a4 or Slc38a1 or Slc38a2
   Rhea 28968, 28969; MetaNetX MNXR103197

357. PROt4 LPAREN 2 RPAREN r
   2 Sodium [extracellular space] + L-Proline [extracellular space] ⇌ 2 Sodium [cytosol] + L-Proline [cytosol]
   Genes: Slc6a7
   MetaNetX MNXR103212

358. Amino Acid-Polyamine-Organocation (APC) TCDB:2.A.3.8.1
   L-Alanine [extracellular space] + L-Proline [cytosol] ⇌ L-Alanine [cytosol] + L-Proline [extracellular space]
   MetaNetX MNXR105523

359. Alanine transport (Na, H coupled)
   L-Alanine [extracellular space] + H+ [cytosol] + 2 Sodium [extracellular space] ⇌ L-Alanine [cytosol] + H+ [extracellular space] + 2 Sodium [cytosol]
   Genes: Slc38a5 or Slc38a3
   MetaNetX MNXR95705

360. L-alanine/L-asparagine Na-dependent exchange (Asn-L in)
   L-Alanine [cytosol] + L-Asparagine [extracellular space] + Sodium [extracellular space] → L-Alanine [extracellular space] + L-Asparagine [cytosol] + Sodium [cytosol]
   Genes: Slc1a5
   MetaNetX MNXR96052

361. Exit of hydroxy-proline across the basolateral surface of enterocytes
   Trans 4 Hydroxy L proline [cytosol] + L-Alanine [extracellular space] + Sodium [extracellular space] → Trans 4 Hydroxy L proline [extracellular space] + L-Alanine [cytosol] + Sodium [cytosol]
   Genes: Slc1a4
   MetaNetX MNXR95021

362. Transport of trans-4-hydroxy-L-proline
   Trans 4 Hydroxy L proline [extracellular space] ⇌ Trans 4 Hydroxy L proline [mitochondria]
   MetaNetX MNXR95022

363. L-alanine/L-cysteine Na-dependent exchange (Cys-L in)
   L-Alanine [cytosol] + L-Cysteine [extracellular space] + Sodium [extracellular space] → L-Alanine [extracellular space] + L-Cysteine [cytosol] + Sodium [cytosol]
   Genes: Slc1a4 or Slc1a5
   MetaNetX MNXR96987

364. L-alanine/L-asparagine Na-dependent exchange (Ala-L in)
   L-Alanine [extracellular space] + L-Asparagine [cytosol] + Sodium [extracellular space] → L-Alanine [cytosol] + L-Asparagine [extracellular space] + Sodium [cytosol]
   Genes: Slc1a5
   MetaNetX MNXR95680

365. L-alanine/glutamine reversible exchange
   L-Alanine [extracellular space] + L-Glutamine [cytosol] ⇌ L-Alanine [cytosol] + L-Glutamine [extracellular space]
   Genes: Slc3a2 and Slc7a10
   MetaNetX MNXR95689

366. L-alanine/glycine reversible exchange
   L-Alanine [extracellular space] + Glycine [cytosol] ⇌ L-Alanine [cytosol] + Glycine [extracellular space]
   Genes: Slc3a2 and Slc7a10
   MetaNetX MNXR95691

367. L alanine reversible transport via proton symport
   L-Alanine [extracellular space] + H+ [extracellular space] ⇌ L-Alanine [cytosol] + H+ [cytosol]
   Genes: LOC100765800 or LOC100766093
   Rhea 29446, 29444; MetaNetX MNXR95704

368. L-alanine/L-glutamine Na-dependent exchange (Gln-L in)
   L-Alanine [cytosol] + L-Glutamine [extracellular space] + Sodium [extracellular space] → L-Alanine [extracellular space] + L-Glutamine [cytosol] + Sodium [cytosol]
   Genes: Slc1a5
   MetaNetX MNXR100246

369. L-alanine/L-cysteine Na-dependent exchange (Ala-L in)
   L-Alanine [extracellular space] + L-Cysteine [cytosol] + Sodium [extracellular space] → L-Alanine [cytosol] + L-Cysteine [extracellular space] + Sodium [cytosol]
   Genes: Slc1a4 or Slc1a5
   MetaNetX MNXR95683

370. L-alanine/L-serine Na-dependent exchange (Ser-L in)
   L-Alanine [cytosol] + Sodium [extracellular space] + L-Serine [extracellular space] → L-Alanine [extracellular space] + Sodium [cytosol] + L-Serine [cytosol]
   Genes: Slc1a4 or Slc1a5
   MetaNetX MNXR104330

371. L-alanine/L-glutamine Na-dependent exchange (Ala-L in)
   L-Alanine [extracellular space] + L-Glutamine [cytosol] + Sodium [extracellular space] → L-Alanine [cytosol] + L-Glutamine [extracellular space] + Sodium [cytosol]
   Genes: Slc1a5
   MetaNetX MNXR95688

372. L-alanine/L-threonine Na-dependent exchange (Thr-L in)
   L-Alanine [cytosol] + Sodium [extracellular space] + L-Threonine [extracellular space] → L-Alanine [extracellular space] + Sodium [cytosol] + L-Threonine [cytosol]
   Genes: Slc1a4 or Slc1a5
   MetaNetX MNXR104835

373. L-alanine/L-serine Na-dependent exchange (Ala-L in)
   L-Alanine [extracellular space] + Sodium [extracellular space] + L-Serine [cytosol] → L-Alanine [cytosol] + Sodium [cytosol] + L-Serine [extracellular space]
   Genes: Slc1a4 or Slc1a5
   MetaNetX MNXR95694

374. Amino Acid-Polyamine-Organocation (APC) TCDB:2.A.3.8.1
   L-Alanine [extracellular space] + L-Serine [cytosol] ⇌ L-Alanine [cytosol] + L-Serine [extracellular space]
   MetaNetX MNXR105516

375. Amino Acid-Polyamine-Organocation (APC) TCDB:2.A.3.8.1
   L-Alanine [extracellular space] + L-Methionine [cytosol] ⇌ L-Alanine [cytosol] + L-Methionine [extracellular space]
   MetaNetX MNXR105517

376. Amino Acid-Polyamine-Organocation (APC) TCDB:2.A.3.8.1
   L-Alanine [extracellular space] + L-Tryptophan [cytosol] ⇌ L-Alanine [cytosol] + L-Tryptophan [extracellular space]
   MetaNetX MNXR105518

377. Amino Acid-Polyamine-Organocation (APC) TCDB:2.A.3.8.1
   L-Alanine [extracellular space] + L-Phenylalanine [cytosol] ⇌ L-Alanine [cytosol] + L-Phenylalanine [extracellular space]
   MetaNetX MNXR105519

378. Amino Acid-Polyamine-Organocation (APC) TCDB:2.A.3.8.1
   L-Alanine [extracellular space] + L-Tyrosine [cytosol] ⇌ L-Alanine [cytosol] + L-Tyrosine [extracellular space]
   MetaNetX MNXR105520

379. Amino Acid-Polyamine-Organocation (APC) TCDB:2.A.3.8.1
   L-Alanine [extracellular space] + L-Cysteine [cytosol] ⇌ L-Alanine [cytosol] + L-Cysteine [extracellular space]
   MetaNetX MNXR105521

380. Amino Acid-Polyamine-Organocation (APC) TCDB:2.A.3.8.1
   L-Alanine [extracellular space] + L-Leucine [cytosol] ⇌ L-Alanine [cytosol] + L-Leucine [extracellular space]
   MetaNetX MNXR105522

381. Amino Acid-Polyamine-Organocation (APC) TCDB:2.A.3.8.1
   L-Alanine [extracellular space] + L-Asparagine [cytosol] ⇌ L-Alanine [cytosol] + L-Asparagine [extracellular space]
   MetaNetX MNXR105524

382. Amino Acid-Polyamine-Organocation (APC) TCDB:2.A.3.8.1
   L-Alanine [extracellular space] + L-Valine [cytosol] ⇌ L-Alanine [cytosol] + L-Valine [extracellular space]
   MetaNetX MNXR105525

383. Amino Acid-Polyamine-Organocation (APC) TCDB:2.A.3.8.1
   L-Alanine [extracellular space] + L-Threonine [cytosol] ⇌ L-Alanine [cytosol] + L-Threonine [extracellular space]
   MetaNetX MNXR105526

384. Amino Acid-Polyamine-Organocation (APC) TCDB:2.A.3.8.1
   L-Alanine [extracellular space] + L-Homoserine [cytosol] ⇌ L-Alanine [cytosol] + L-Homoserine [extracellular space]
   MetaNetX MNXR105527

385. Amino Acid-Polyamine-Organocation (APC) TCDB:2.A.3.8.1
   L-Alanine [extracellular space] + L-Isoleucine [cytosol] ⇌ L-Alanine [cytosol] + L-Isoleucine [extracellular space]
   MetaNetX MNXR105528

386. Y+LAT2 Utilized transport
   L-Alanine [cytosol] + L-Methionine [extracellular space] + Sodium [extracellular space] → L-Alanine [extracellular space] + L-Methionine [cytosol] + Sodium [cytosol]
   Genes: Slc7a6 and Slc3a2
   MetaNetX MNXR105660

387. L-alanine/L-threonine Na-dependent exchange (Ala-L in)
   L-Alanine [extracellular space] + Sodium [extracellular space] + L-Threonine [cytosol] → L-Alanine [cytosol] + Sodium [cytosol] + L-Threonine [extracellular space]
   Genes: Slc1a4 or Slc1a5
   MetaNetX MNXR95700

388. Y+LAT2 Utilized transport
   L-Alanine [cytosol] + Sodium [extracellular space] + L-Tryptophan [extracellular space] → L-Alanine [extracellular space] + Sodium [cytosol] + L-Tryptophan [cytosol]
   Genes: Slc7a6 and Slc3a2
   MetaNetX MNXR105675

389. Alanine-Sodium symporter
   L-Alanine [extracellular space] + Sodium [extracellular space] → L-Alanine [cytosol] + Sodium [cytosol]
   Genes: Slc38a1 or Slc38a2 or Slc38a4 or Slc6a14 or Slc6a15 or Slc6a17 or Slc6a18 or Slc6a19
   Rhea 29286, 29283; MetaNetX MNXR95692

390. Y+LAT2 Utilized transport
   L-Alanine [cytosol] + Sodium [extracellular space] + L-Tyrosine [extracellular space] → L-Alanine [extracellular space] + Sodium [cytosol] + L-Tyrosine [cytosol]
   Genes: Slc7a6 and Slc3a2
   MetaNetX MNXR105705

391. Y+LAT2 Utilized transport
   L-Alanine [extracellular space] + L-Lysine [cytosol] + Sodium [extracellular space] → L-Alanine [cytosol] + L-Lysine [extracellular space] + Sodium [cytosol]
   Genes: Slc7a6 and Slc3a2
   MetaNetX MNXR105829

392. Y+LAT2 Utilized transport
   L-Alanine [cytosol] + Sodium [extracellular space] + L-Phenylalanine [extracellular space] → L-Alanine [extracellular space] + Sodium [cytosol] + L-Phenylalanine [cytosol]
   Genes: Slc7a6 and Slc3a2
   MetaNetX MNXR105690

393. Y+LAT2 Utilized transport
   L-Alanine [extracellular space] + L-Arginine [cytosol] + Sodium [extracellular space] → L-Alanine [cytosol] + L-Arginine [extracellular space] + Sodium [cytosol]
   Genes: Slc7a6 and Slc3a2
   MetaNetX MNXR105830

394. Y+LAT2 Utilized transport
   L-Alanine [cytosol] + L-Leucine [extracellular space] + Sodium [extracellular space] → L-Alanine [extracellular space] + L-Leucine [cytosol] + Sodium [cytosol]
   Genes: Slc7a6 and Slc3a2
   MetaNetX MNXR105730

395. Y+LAT2 Utilized transport
   L-Alanine [extracellular space] + Sodium [extracellular space] + Ornithine [cytosol] → L-Alanine [cytosol] + Sodium [cytosol] + Ornithine [extracellular space]
   Genes: Slc7a6 and Slc3a2
   MetaNetX MNXR105831

396. Y+LAT2 Utilized transport
   L-Alanine [cytosol] + Sodium [extracellular space] + L-Valine [extracellular space] → L-Alanine [extracellular space] + Sodium [cytosol] + L-Valine [cytosol]
   Genes: Slc7a6 and Slc3a2
   MetaNetX MNXR105770

397. Y+LAT2 Utilized transport
   L-Alanine [extracellular space] + L-Histidine [cytosol] + Sodium [extracellular space] → L-Alanine [cytosol] + L-Histidine [extracellular space] + Sodium [cytosol]
   Genes: Slc7a6 and Slc3a2
   MetaNetX MNXR105832

398. Y+LAT2 Utilized transport
   L-Alanine [cytosol] + Sodium [extracellular space] + L-Proline [extracellular space] → L-Alanine [extracellular space] + Sodium [cytosol] + L-Proline [cytosol]
   Genes: Slc7a6 and Slc3a2
   MetaNetX MNXR105745

399. Y+LAT2 Utilized transport
   L-Alanine [extracellular space] + L-Citrulline [cytosol] + Sodium [extracellular space] → L-Alanine [cytosol] + L-Citrulline [extracellular space] + Sodium [cytosol]
   Genes: Slc7a6 and Slc3a2
   MetaNetX MNXR105833

400. Y+LAT2 Utilized transport
   L-Alanine [cytosol] + L-Homoserine [extracellular space] + Sodium [extracellular space] → L-Alanine [extracellular space] + L-Homoserine [cytosol] + Sodium [cytosol]
   Genes: Slc7a6 and Slc3a2
   MetaNetX MNXR105795

401. Y+LAT2 Utilized transport
   L-Alanine [extracellular space] + Glycine [cytosol] + Sodium [extracellular space] → L-Alanine [cytosol] + Glycine [extracellular space] + Sodium [cytosol]
   Genes: Slc7a6 and Slc3a2
   MetaNetX MNXR105629

402. Y+LAT2 Utilized transport
   L-Alanine [cytosol] + L-Isoleucine [extracellular space] + Sodium [extracellular space] → L-Alanine [extracellular space] + L-Isoleucine [cytosol] + Sodium [cytosol]
   Genes: Slc7a6 and Slc3a2
   MetaNetX MNXR105810

403. Y+LAT2 Utilized transport
   L-Alanine [extracellular space] + L-Methionine [cytosol] + Sodium [extracellular space] → L-Alanine [cytosol] + L-Methionine [extracellular space] + Sodium [cytosol]
   Genes: Slc7a6 and Slc3a2
   MetaNetX MNXR105630

404. Y+LAT2 Utilized transport
   L-Alanine [cytosol] + Glycine [extracellular space] + Sodium [extracellular space] → L-Alanine [extracellular space] + Glycine [cytosol] + Sodium [cytosol]
   Genes: Slc7a6 and Slc3a2
   MetaNetX MNXR105614

Subsystem: TRANSPORT, EXTRACELLULAR